UDP-N-acetyl-alpha-D-glucosamine biosynthesis in Lactococcus lactis subsp. cremoris (strain SK11)

Class: Nucleotide-sugar biosynthesis

Sub-pathway: N-acetyl-alpha-D-glucosamine 1-phosphate from alpha-D-glucosamine 6-phosphate (route II)
Step 2 of 2: Bifunctional protein GlmU, gene glmU (LACR_2079), UniProt Q02WW6, EC 2.7.7.23, 2.3.1.157
  alpha-D-glucosamine 1-phosphate + acetyl-CoA = N-acetyl-alpha-D-glucosamine 1-phosphate + CoA + H(+) [RHEA:13725]
  N-acetyl-alpha-D-glucosamine 1-phosphate + UTP + H(+) = UDP-N-acetyl-alpha-D-glucosamine + diphosphate [RHEA:13509]
  Cofactors: Mg(2+)
  Location: Cytoplasm
  Function: Catalyzes the last two sequential reactions in the de novo biosynthetic pathway for UDP-N-acetylglucosamine (UDP-GlcNAc). The C-terminal domain catalyzes the transfer of acetyl group from acetyl coenzyme A to glucosamine-1-phosphate (GlcN-1-P) to produce N-acetylglucosamine-1-phosphate (GlcNAc-1-P), which is converted into UDP-GlcNAc by the transfer of uridine 5-monophosphate (from uridine 5-triphosphate), a reaction catalyzed by the N-terminal domain.
  Evidence for the pathway: by sequence model

Sub-pathway: UDP-N-acetyl-alpha-D-glucosamine from N-acetyl-alpha-D-glucosamine 1-phosphate
Step 1 of 1: Bifunctional protein GlmU, gene glmU (LACR_2079), UniProt Q02WW6, EC 2.7.7.23, 2.3.1.157
  alpha-D-glucosamine 1-phosphate + acetyl-CoA = N-acetyl-alpha-D-glucosamine 1-phosphate + CoA + H(+) [RHEA:13725]
  N-acetyl-alpha-D-glucosamine 1-phosphate + UTP + H(+) = UDP-N-acetyl-alpha-D-glucosamine + diphosphate [RHEA:13509]
  Cofactors: Mg(2+)
  Location: Cytoplasm
  Evidence for the pathway: by sequence model
